Curated chemical-gene interactions, Comparative Toxicogenomics Database
Organism: Rattus norvegicus

The compound results in decreased expression of protein:
- Hsf1 (PMID 24478344)

Interactions in context:
- [the compound co-treated with GW 506033X] results in increased phosphorylation of EIF2S1 protein (PMID 19046382)

Effects on cell and tissue processes:
- Chromomycin A3 inhibits the reaction [the compound results in increased apoptotic process], in Cerebral Cortex, Neurons, Cells, Cultured (PMID 11261509)
- the compound results in increased apoptotic process, in Cerebral Cortex, Neurons, Cells, Cultured (PMID 11261509)
- mithramycin A inhibits the reaction [the compound results in increased apoptotic process], in Cerebral Cortex, Neurons, Cells, Cultured (PMID 11261509)
- GW 506033X inhibits the reaction [the compound results in increased cell death], in Embryo, Mammalian, Neocortex, Neurons, Cells, Cultured (PMID 19046382)
- the compound results in increased cell death, in Embryo, Mammalian, Cerebral Cortex, Neurons (PMID 24478344)
- the compound results in increased cell death, in Embryo, Mammalian, Neocortex, Neurons, Cells, Cultured (PMID 19046382)
- HSF1 protein inhibits the reaction [the compound results in increased cell death], in Embryo, Mammalian, Cerebral Cortex, Neurons (PMID 24478344)

Compound: homocysteic acid (MeSH C007956)
